Pathway figure: The signaling pathway of the miRNA-132-3p/WT1/TGF-
Paper: The up-regulation of TGF-β1 by miRNA-132-3p/WT1 is involved in inducing leukemia cells to differentiate into macrophages. Zhimin Wang, et al. PLoS One. 2025;20(5). PMC12054920, F9

Caption: β1 axis contributed to inducing differentiation of THP-1 cells into macrophages. In THP-1 cells, PMA could induce the upregulation of miRNA-132-3p, the upregulation of miRNA-132-3p results in the downregulation of WT1 by sponge action with binding on its 3’UTR, the down regulation of WT1 contributes to the upregulation of TGF-β1, then the polarization of macrophages is induced, which is indicated by the upregulation of CD11b and CD14 expression. Therefore, the miRNA-132-3p/WT1/TGF-β1 axis is involved in the committed differentiation of THP-1 leukemia cells into macrophages
